Reaction: Serine <-> Serine (SABIO-RK)

Oryctolagus cuniculus: enzyme, SLC7A8 (Q9N1Q4), SLC3A2 (P08195), SLC7A8 (Q9N1Q4). Source: Cloning and functional characterization of a Na(+)-independent, broad-specific neutral amino acid transporter from mammalian intestine (PMID 10631289).
  Serine => Serine; tissue intestine; recombinant; pH 7.5; Km(Serine) 0.000204 ± 1.7e-05 M, concentration(Serine) 0 to 0.002 M
Spinacia oleracea: enzyme. Source: Transport of glycine, serine, and proline into spinach leaf mitochondria (PMID 6416178).
  Serine => Serine; tissue leaf; rate law Michaelis-Menten; pH 7.2, 22 °C; concentration(Serine) 1e-05 to 0.0001 M, Km(Serine) 2e-05 M, Vmax 9.5e-09 mol s^-1 g^-1, unknown 2.5e-05 l g^-1 s^-1